Ortholog: regulatory factor X-associated protein
KEGG ortholog K08063
Symbol: RFXAP

[Pathways]
- Antigen processing and presentation (map04612)
- Tuberculosis (map05152)
- Primary immunodeficiency (map05340)

[Diseases]
- MHC class II deficiency (H00985)

[Genes in model organisms]
- Homo sapiens (human): RFXAP
- Mus musculus (house mouse): Rfxap
- Rattus norvegicus (rat): Rfxap
- Danio rerio (zebrafish): rfxap

[References]
- Durand B et al. RFXAP, a novel subunit of the RFX DNA binding complex is mutated in MHC class II deficiency. EMBO J 16:1045-55 (1997) PMID:9118943
- Bushway M et al. Coordinate loss of MHC class II expression in the diffuse large B cell lymphoma cell line OCI-Ly2 is due to a novel mutation in RFX-AP. Immunogenetics 62:109-16 (2010) doi:10.1007/s00251-009-0418-3
